MNXR170639: reaction in the MetaNetX namespace

Reaction: oxidized coenzyme F420-(gamma-L-Glu)(n) (MNXM1088840) + (4Z,15Z)-bilirubin IXalpha (MNXM1371811) = reduced coenzyme F420-(gamma-L-Glu)(n) (MNXM1088898) + biliverdin IXalpha (MNXM416)
Not balanced or not checked.

The same reaction in each source database:
- Rhea 56092: (4Z,15Z)-bilirubin IXalpha + oxidized coenzyme F420-(gamma-L-Glu)(n) + H(+) = biliverdin IXalpha + reduced coenzyme F420-(gamma-L-Glu)(n)
